LINC-PINT (Homo sapiens): relations recorded in Comparative Toxicogenomics Database
This database curates links between chemicals and genes. Its gene-to-gene pairs are inferred by rule, often only because both genes are linked to the same chemical, so the cited papers may not show a direct effect.

LINC-PINT has its expression controlled by NOG [PMID 27188386].
LINC-PINT is affected by 17beta-hydroxy-5alpha-androstan-3-one [PMID 29581250]; 2,3,7,8-tetrachlorodibenzodioxine [PMID 29704546]; CH-223191 [PMID 29704546]; Lactic Acid [PMID 30851411]; acrolein [PMID 32699268]; aflatoxin B1 [PMID 27153756]; alpha-pinene [PMID 32699268]; aristolochic acid A [PMID 33212167]; benzo[e]pyrene [PMID 30157460]; bisphenol A [PMID 31601247]; bisphenol F [PMID 31601247]; cisplatin [PMID 27392435]; dieldrin [PMID 31068361]; dorsomorphin [PMID 27188386]; formaldehyde [PMID 28937961]; fulvestrant [PMID 31601247]; mercury dibromide [PMID 26272509, 27188386]; methapyrilene [PMID 30157460]; methylisothiazolinone [PMID 31629900]; methylmercury chloride [PMID 28001369]; ozone [PMID 32699268]; p-chloromercuribenzoic acid [PMID 26272509, 27188386]; perfluorooctanoic acid [PMID 36326898]; phenylmercury acetate [PMID 26272509, 27188386]; tris(2-butoxyethyl) phosphate [PMID 29024780].
LINC-PINT is affected by volatile organic compound [PMID 32699268].